Sdhb (MGI:MGI:1914930)
Organism: Mus musculus
Type: Gene Ontology causal activity model

Other statements:
- Sdhb (located in mitochondrial inner membrane) [high throughput direct assay: PMID 12865426]
- Sdhb (located in mitochondrion (part of brain)) [high throughput direct assay: PMID 14651853]
- Sdhb (located in mitochondrion (part of heart)) [high throughput direct assay: PMID 14651853]
- Sdhb (located in mitochondrion (part of liver)) [high throughput direct assay: PMID 14651853]
- Sdhb (located in mitochondrion (part of metanephros)) [high throughput direct assay: PMID 14651853]
- Sdhb (located in mitochondrion) [direct assay: PMID 11829486]
- Sdhb (part of respiratory chain complex II (succinate dehydrogenase)) [direct assay: PMID 19837698]
- Sdhb (part of respiratory chain complex II (succinate dehydrogenase)) [direct assay: PMID 24154540]